enabled by PBP1 Scer
Organism: Saccharomyces cerevisiae S288C
Type: Gene Ontology causal activity model
Gene products: PBP1

Activities:
1. protein-containing complex binding, enabled by PBP1 [PMID 30982600]
   input: TORC1 serine/threonine-protein kinase complex, TOR1 variant [PMID 30982600]